Relations of Homo sapiens guanosine 5'-monophosphate(2-) in HumanCyc, through Pathway Commons
These relations were computed from reaction records, so a cited paper may support only one of the underlying steps.

guanosine 5'-monophosphate(2-) is produced from 3',5'-cyclic GMP(1-) [PMID 8786098, 8884271, 9210593, 9419816, 9624146, 9716380 and 10 more]; IMP(2-) [PMID 12009299, 12669231]; P(1),P(4)-bis(5'-guanosyl) tetraphosphate(4-); ammonia; ammonium [PMID 6260205, 6698284, 7559506, 7706277, 8089153, 12009299 and 1 more].